Calcineurin-Calmodulin complex, beta-R2 variant
Organism: Mus musculus
Complex Portal accession: CPX-1008
Also called: Protein phosphatase 3 complex; PP2BB-CANB2-CALM complex; PP2B complex; Protein phosphatase 2B complex; CnA-CnB-Calm complex; CALM1:PPP3CB:PPP3R2; CALM2:PPP3CB:PPP3R2; CALM3:PPP3CB:PPP3R2
Assembly: Heterodimer

A calcium-dependent, calmodulin-stimulated protein phosphatase complex that is activated by elevated cytoplasmic calcium ion concentrations. Important for many cellular activities such as homeostasis, angiogenesis, myogenesis, adipogenesis, osteogenesis, chondrocyte differentiation, cardiovascular system development, pancreatic beta-cell proliferation, hair follicle cell differentiation and remodeling, and activities of cells of the immune. Plays a pivotal role during nervous system development and in various functions of mature central and peripheral nervous system. Regulates the NFAT signaling cascade by binding to and dephosphorylating NFAT leading to nuclear translocation of this larger complex and increasing the DNA-binding affinity of the NFAT family of transcription factors. Calcineurin also promotes nuclear retention of NFAT by masking nuclear export signals (NES) and preventing NES-dependent nuclear export. Altered calcineurin-NFAT activation can mediate both neuroprotective and neurodegenerative signals. Modulates Ca2+-dependent inactivation (CDI) of voltage-gated L-type Ca2+ channels. CDI is initiated by Ca2+ binding to channel-associated calmodulin and subsequent activation of calcineurin, which is targeted to L channels by the A-kinase-anchoring protein AKAP5. Channel activity is activated by phosphorylation of AKAP5-bound Protein Kinase A.

Properties: Calcineurin substrates share a recognition sequence of the formula PxIxIT. At low calcium concentrations, the catalytic subunit (CnA) PPP3CA exists in an inactive state, where the autoinhibitory domain (AID) binds to the active-site cleft of the catalytic domain. Upon an increase in calcium concentration the regulatory subunits Calcineurin B (PPP3R1) and Calmodulin each bind four calcium ions causing a conformational change of the regulatory domain of CnA which leads to activation of the phosphatase.

Gene Ontology: calmodulin-dependent protein phosphatase activity (GO:0033192); cytosol (GO:0005829); positive regulation of calcium ion import across plasma membrane (GO:1905665); positive regulation of calcineurin-NFAT signaling cascade (GO:0070886); calcineurin complex (GO:0005955)

Components:
1. iron(3+) (CHEBI:29034), 1 copy
2. zinc(2+) (CHEBI:29105), 1 copy
3. calcium(2+) (CHEBI:29108), 8 copies
4. Ppp3cb (Serine/threonine-protein phosphatase 2B catalytic subunit beta isoform, UniProt P48453), 1 copy
5. UniProt P62204, 1 copy
6. Ppp3r2 (Calcineurin subunit B type 2, UniProt Q63811), 1 copy

EC: 3.1.3.16
Rhea reactions: RHEA:20629, RHEA:47004
Evidence: biological system reconstruction evidence based on inference from background scientific knowledge used in manual assertion (ECO:0005547)
References: PMID 9660947, PMID 11123943, PMID 8631904, PMID 18296442, PMID 16648474, PMID 11015619, PMID 15757646, PMID 27597899, PMID 22343722, PMID 22688515, PMID 17640527